Pathway figure: Autophagy negatively regulates tumor cell proliferation through phosphorylation dependent degradation of the Notch1 intracellular domain
Paper: Autophagy negatively regulates tumor cell proliferation through phosphorylation dependent degradation of the Notch1 intracellular domain. Ji-Seon Ahn, et al. Oncotarget. 2016 Nov 29;7(48):79047-79063. PMC5346697, Figure 7
Candidate Homo sapiens genes, from OCR of the figure and alias matching: FBXW7, RBPJ, MAP3K1, NOTCH1, MAP1LC3A

Caption: The diagram depicts autophagy-mediated inhibition of Notch1 signaling. The canonical Notch1 signaling pathway is initiated when the ligand in intact cells binds to the Notch1 receptor. Then, Notch1 is cleaved by γ-secretase forming Notch1-IC, which translocates into the nucleus. The Notch1-IC acts as a transcription factor promoting Notch1-IC target gene expression. Under nutrient-deprivation condition, Notch1-IC in the nucleus is phosphorylated by MEKK1 at the T2512 residue, ubiquitinated by Fbw7 and translocalized to the cytosol. Then, p62 binds to and forms aggregates with the ubiquitinated Notch1-IC. LC3 binds to p62 and leads to the formation of the autophagosome. Lysosomes combine with the autophagosome and then Notch1-IC is degraded.
